# TBX3 (T-box transcription factor 3)

Organism: Homo sapiens
Source: CollecTRI
Content: signed transcription factor to target gene interactions collected from curated and text-mined resources

Activated targets (1):
- JDP2 (Jun dimerization protein 2): ExTRI, NTNU curated; PMID 24394418

Repressed targets (24):
- BGLAP (bone gamma-carboxyglutamate protein): GEREDB; PMID 19115250
- CDKN2A (cyclin dependent kinase inhibitor 2A): ExTRI, GEREDB, NTNU curated, SIGNOR, TRRUST; PMID 11748239, 15300007, 15781639, 17265068, 17630961, 18025091, 18245468, 18356246, 20624445, 22039763, 25211658
- GATA6 (GATA binding protein 6): ExTRI (sign from the factor's usual mode); PMID 21189255
- RUNX2 (RUNX family transcription factor 2): GEREDB; PMID 19115250
- CDKN1A (cyclin dependent kinase inhibitor 1A): ExTRI, GEREDB, SIGNOR, TRRUST; PMID 17630961, 18444963, 18829543, 20624445, 25211658
- CSF1 (colony stimulating factor 1): ExTRI (sign from the factor's usual mode); PMID 24394418
- SP7 (Sp7 transcription factor): GEREDB; PMID 19115250
- GJA5 (gap junction protein alpha 5): ExTRI, GEREDB; PMID 15158141, 18467625
- SPP1 (secreted phosphoprotein 1): ExTRI, NTNU curated; PMID 21455926
- hsa-miR-137-3p: ExTRI (sign from the factor's usual mode); PMID 24084696
- BMP4 (bone morphogenetic protein 4): ExTRI (sign from the factor's usual mode); PMID 17173667, 22387209
- CDH1 (cadherin 1): ExTRI, GEREDB, SIGNOR; PMID 18829543, 20624445, 23190890, 25595898
- HCN4 (hyperpolarization activated cyclic nucleotide gated potassium channel 4): ExTRI (sign from the factor's usual mode); PMID 23877224
- PTEN (phosphatase and tensin homolog): ExTRI (sign from the factor's usual mode); PMID 23082988
- GJA1 (gap junction protein alpha 1): ExTRI (sign from the factor's usual mode); PMID 18285513
- GJC1 (gap junction protein gamma 1): ExTRI (sign from the factor's usual mode); PMID 23877224
- TBX2 (T-box transcription factor 2): GEREDB; PMID 11867218
- IBSP (integrin binding sialoprotein): GEREDB; PMID 19115250
- ONECUT1 (one cut homeobox 1): GEREDB; PMID 19140222
- HNF1B (HNF1 homeobox B): GEREDB; PMID 19140222
- NPPA (natriuretic peptide A): ExTRI, GEREDB; PMID 15158141, 18444963
- GJC3 (gap junction protein gamma 3): ExTRI (sign from the factor's usual mode); PMID 23877224
- TP53 (tumor protein p53): GEREDB (sign from the factor's usual mode); PMID 12032820
- TBX3 (T-box transcription factor 3): ExTRI (sign from the factor's usual mode); PMID 15694670, 21784138, 22535523
